Rex2013 - Genome scale metabolic model of D.shibae (iDsh827) (BioModels MODEL1308180000): Reactions with no subsystem (part 1 of 8)
Organism: Dinoroseobacter shibae
1422 reactions.

reaction | equation | compartment | EC | gene rule | PMID
R5: -boundary-(R)-lactate_trans | (R)-lactate_ex ⇌ (R)-lactate | cytosol | - | - | -
R876: alanine_metabolism-1.1.1.28-DLACTDEHYDROGNAD-RXN | (R)-lactate + NAD+ ⇌ NADH + H+ + pyruvate | cytosol | - | - | -
R107: -multiple_pathways-2.2.1.7-DXS-RXN | D-glyceraldehyde-3-phosphate + H+ + pyruvate → CO2 + 1-deoxy-D-xylulose_5-phosphate | cytosol | - | - | -
R1123: isoprenid_biosynthesis-1.1.1.267-DXPREDISOM-RXN | 2-C-methyl-D-erythritol-4-phosphate + NADP+ ⇌ 1-deoxy-D-xylulose_5-phosphate + NADPH + H+ | cytosol | - | - | -
R1396: thiamin_synthesis-2.8.1.--THIAZOLSYN2-RXN | H+ + hydrogen_sulfide + 2-iminoacetate + 1-deoxy-D-xylulose_5-phosphate → 4-methyl-5-(2-phosphonooxyethyl)thiazole + 3 H2O + CO2 | cytosol | - | - | -
R1473: vitamin B1 metabolism-2.5.1.3-THI-P-SYN-RXN | 4-amino-2-methyl-5-diphosphomethylpyrimidine + H+ + 4-methyl-5-(2-phosphonooxyethyl)thiazole → diphosphate + thiamin_phosphate | cytosol | - | - | -
R1474: vitamin B1 metabolism-2.7.4.16-THI-P-KIN-RXN | ATP + thiamin_phosphate → ADP + thiamin_diphosphate | cytosol | - | - | -
R275: -no_pathway-1.2.4.1-RXN-12583 | H+ + pyruvate + thiamin_diphosphate → 2-(alpha-hydroxyethyl)thiamine_diphosphate + CO2 | cytosol | - | - | -
R274: -no_pathway-1.2.4.1-RXN-12508 | 2-(alpha-hydroxyethyl)thiamine_diphosphate + lipoamide → thiamin_diphosphate + S-acetyldihydrolipoamide | cytosol | - | - | -
R521: -no_pathway-2.7.7.--RXN0-5291 | ADP + H+ + thiamin_diphosphate ⇌ adenosine thiamine triphosphate + phosphate | cytosol | - | - | -
R786: Biomass-reaction_aerobic | 0.0384344 dTTP + 0.069979 dGTP + 0.0368244 dATP + 0.069991 dCTP + 0.0467303 ATP + 0.000194057 ADP + 0.0840706 GTP + 0.046105 UTP + 0.0831226 CTP + 0.229555 L-proline + 0.251341 L-aspartate + 0.11531 L-lysine + 0.277937 L-glutamate + 0.367107 glycine + 0.43326 L-leucine + 0.310848 L-valine + 0.129141 L-glutamine + 0.0823044 L-histidine + 0.0890866 L-tyrosine + 0.111697 L-methionine + 0.155828 L-phenylalanine + 0.205166 L-serine + 0.0978039 L-asparagine + 0.0589612 L-tryptophan + 0.0371889 L-cysteine + 0.206407 L-isoleucine + 0.237526 L-threonine + 0.292365 L-arginine + 0.548958 L-alanine + 0.000236366 GDP + 0.000129372 L-homocysteine + 0.000472032 L-citrulline + 0.00101982 D-fructose-6-phosphate + 0.000153847 D-ribose-5-phosphate + 0.000153847 D-xylulose-5-phosphate + 0.000374129 acetylphosphate + 6.57348e-05 guanine + 1.7133e-05 sn-glycerol-3-phosphate + 4.47556e-06 histidinol + 0.00013077 dihydroxyacetone_phosphate + 0.00021189 acetyl-CoA + 7.62244e-06 acetoacetyl-CoA + 0.00101982 beta-D-glucose-6-phosphate + 4.93011e-06 shikimate + 0.000493011 D-glycerate + 3.5315e-06 L-ornithine + 1.23777e-05 malonyl-CoA + 4.02101e-05 fumarate + 3.09093e-06 dAMP + 1.86015e-06 propanoyl-CoA + 1.82519e-07 deoxyguanosine + 0.000105945 2-deoxy-alpha-D-ribose_5-phosphate + 5.62942e-06 cis-aconitate + 0.000125875 CMP + 0.00131819 6-phospho-D-gluconate + 0.000154896 2-oxoglutarate + 9.82525e-05 AMP + 0.000402101 alpha-D-glucosamine-6-phosphate + 9.86022e-07 deoxyadenosine + 0.000132169 dTDP + 0.00101982 alpha-D-glucose_1-phosphate + 2.86366e-05 N-acetyl-alpha-D-glucosamine_1-phosphate + 0.000198953 succinate + 0.00531473 fructose-1,6-bisphosphate + 2.90911e-05 NADH + 0.000587417 (S)-malate + 0.000874133 UDP-alpha-D-glucose + 2.3182e-06 adenosine_5'-phosphosulfate + 7.27278e-07 NADP+ + 0.000479025 coenzyme_A + 0.000206295 N-carbamoyl-L-aspartate + 1.21679e-06 anthranilate + 4.2308e-05 NADPH + 9.51056e-05 IMP + 4.16087e-06 (S)-dihydroorotate + 8.28678e-06 GMP + 0.000891615 NAD+ + 6.43362e-05 S-adenosyl-L-methionine + 4.58046e-08 adenosine + 0.00323079 UDP-alpha-N-acetyl-D-glucosamine + 9.02105e-05 5-phospho-alpha-D-ribose_1-diphosphate + 1.82519e-05 4-hydroxybenzoate + 3.13988e-05 keto-phenylpyruvate + 6.43362e-05 phosphoenolpyruvate + 1.77274e-05 dGMP + 0.000538466 3-phospho-D-glycerate + 6.049e-05 FAD + 8.14692e-05 succinyl-CoA + 1.87764e-05 FMN + 0.000625879 UDP + 5.1399e-07 adenine + 1.514e-05 N-acetyl-L-ornithine + 5.66438e-07 guanosine + 6.64341e-06 riboflavin + 0.00068532 citrate + 2.90332 PHB + 0.010512 Kdo2-lipid_A + 0.113109 O-antigen + 0.00542908 a peptidoglycan with D,D cross-links (meso-diaminopimelate containing) + 0.000903981 bacteriochlorophyll_a + 0.179754 phosphatidylglycerol + 0.000144714 thiamin_diphosphate + 0.000144714 tetrahydrofolate + 0.000144714 methoxyneurosporene + 0.000144714 putrescine + 0.000144714 biotin + 0.000144714 coenzyme_B12 + 0.000144714 protoheme_IX + 0.000144714 ubiquinol-10 + 0.000144714 siroheme + 0.000144714 5,10-methylenetetrahydrofolate + 0.000144714 pyridoxal_5'-phosphate + 0.000144714 10-formyl-tetrahydrofolate → 0.464701 diphosphate + 4.19817 H2O + Biomass_Dshibae | cytosol | - | - | -
R13: -boundary-Biomass_flux | 53.95 ATP + 53.95 H2O + Biomass_Dshibae → 53.95 ADP + 53.95 phosphate + 53.95 H+ | cytosol | - | - | -
R787: Biomass-reaction_anaerobic | 0.0384661 dTTP + 0.0700367 dGTP + 0.0368548 dATP + 0.0700488 dCTP + 0.0467688 ATP + 0.000194218 ADP + 0.0841399 GTP + 0.046143 UTP + 0.0831912 CTP + 0.229744 L-proline + 0.251548 L-aspartate + 0.115405 L-lysine + 0.278166 L-glutamate + 0.36741 glycine + 0.433617 L-leucine + 0.311104 L-valine + 0.129247 L-glutamine + 0.0823723 L-histidine + 0.0891601 L-tyrosine + 0.111789 L-methionine + 0.155957 L-phenylalanine + 0.205335 L-serine + 0.0978846 L-asparagine + 0.0590098 L-tryptophan + 0.0372196 L-cysteine + 0.206577 L-isoleucine + 0.237722 L-threonine + 0.292606 L-arginine + 0.549411 L-alanine + 0.00023656 GDP + 0.000129478 L-homocysteine + 0.000472421 L-citrulline + 0.00102066 D-fructose-6-phosphate + 0.000153974 D-ribose-5-phosphate + 0.000153974 D-xylulose-5-phosphate + 0.000374437 acetylphosphate + 6.5789e-05 guanine + 1.71471e-05 sn-glycerol-3-phosphate + 4.47925e-06 histidinol + 0.000130878 dihydroxyacetone_phosphate + 0.000212065 acetyl-CoA + 7.62872e-06 acetoacetyl-CoA + 0.00102066 beta-D-glucose-6-phosphate + 4.93417e-06 shikimate + 0.000493417 D-glycerate + 3.53441e-06 L-ornithine + 1.23879e-05 malonyl-CoA + 4.02433e-05 fumarate + 3.09348e-06 dAMP + 1.86169e-06 propanoyl-CoA + 1.82669e-07 deoxyguanosine + 0.000106032 2-deoxy-alpha-D-ribose_5-phosphate + 5.63406e-06 cis-aconitate + 0.000125979 CMP + 0.00131928 6-phospho-D-gluconate + 0.000155024 2-oxoglutarate + 9.83336e-05 AMP + 0.000402433 alpha-D-glucosamine-6-phosphate + 9.86835e-07 deoxyadenosine + 0.000132278 dTDP + 0.00102066 alpha-D-glucose_1-phosphate + 2.86602e-05 N-acetyl-alpha-D-glucosamine_1-phosphate + 0.000199117 succinate + 0.00531911 fructose-1,6-bisphosphate + 2.91151e-05 NADH + 0.000587902 (S)-malate + 0.000874854 UDP-alpha-D-glucose + 2.32011e-06 adenosine_5'-phosphosulfate + 7.27878e-07 NADP+ + 0.00047942 coenzyme_A + 0.000206465 N-carbamoyl-L-aspartate + 1.2178e-06 anthranilate + 4.23429e-05 NADPH + 9.51841e-05 IMP + 4.1643e-06 (S)-dihydroorotate + 8.29361e-06 GMP + 0.000892351 NAD+ + 6.43892e-05 S-adenosyl-L-methionine + 4.58423e-08 adenosine + 0.00323346 UDP-alpha-N-acetyl-D-glucosamine + 9.02849e-05 5-phospho-alpha-D-ribose_1-diphosphate + 1.82669e-05 4-hydroxybenzoate + 3.14247e-05 keto-phenylpyruvate + 6.43892e-05 phosphoenolpyruvate + 1.7742e-05 dGMP + 0.00053891 3-phospho-D-glycerate + 6.05399e-05 FAD + 8.15364e-05 succinyl-CoA + 1.87919e-05 FMN + 0.000626395 UDP + 5.14414e-07 adenine + 1.51525e-05 N-acetyl-L-ornithine + 5.66905e-07 guanosine + 6.64889e-06 riboflavin + 0.000685885 citrate + 2.90571 PHB + 0.0105206 Kdo2-lipid_A + 0.113202 O-antigen + 0.00543356 a peptidoglycan with D,D cross-links (meso-diaminopimelate containing) + 0.179903 phosphatidylglycerol + 0.000144833 thiamin_diphosphate + 0.000144833 tetrahydrofolate + 0.000144833 methoxyneurosporene + 0.000144833 putrescine + 0.000144833 biotin + 0.000144833 coenzyme_B12 + 0.000144833 protoheme_IX + 0.000144833 ubiquinol-10 + 0.000144833 siroheme + 0.000144833 5,10-methylenetetrahydrofolate + 0.000144833 pyridoxal_5'-phosphate + 0.000144833 10-formyl-tetrahydrofolate → 0.465084 diphosphate + 4.20164 H2O + Biomass_Dshibae | cytosol | - | - | - Closed in the default model.
R400: -no_pathway-2.3.1.12-DIHYDLIPACETRANS-RXN | acetyl-CoA + dihydrolipoamide ⇌ coenzyme_A + S-acetyldihydrolipoamide | cytosol | - | - | -
R110: -multiple_pathways-2.3.1.--RXN-8032 | 3-oxopimelyl-CoA + coenzyme_A → acetyl-CoA + glutaryl-CoA | cytosol | - | - | -
R111: -multiple_pathways-2.3.1.8-PHOSACETYLTRANS-RXN | acetyl-CoA + phosphate ⇌ acetylphosphate + coenzyme_A | cytosol | - | - | -
R112: -multiple_pathways-2.3.1.9-ACETYL-COA-ACETYLTRANSFER-RXN | 2 acetyl-CoA ⇌ acetoacetyl-CoA + coenzyme_A | cytosol | - | - | -
R113: -multiple_pathways-2.3.1.9-METHYLACETOACETYLCOATHIOL-RXN | 2-methylacetoacetyl-CoA + coenzyme_A ⇌ acetyl-CoA + propanoyl-CoA | cytosol | - | - | -
R142: -multiple_pathways-6.4.1.2-ACETYL-COA-CARBOXYLTRANSFER-RXN | acetyl-CoA + ATP + bicarbonate → ADP + malonyl-CoA + phosphate + H+ | cytosol | - | - | -
R366: -no_pathway-2.3.1.--RXN-10059 | malonyl-CoA + |Lignoceroyl-ACPs| → CO2 + coenzyme_A + |3-oxo-cerotoyl-ACPs| | cytosol | - | - | -
R141: -multiple_pathways-6.2.1.17-PROPIONATE--COA-LIGASE-RXN | ATP + coenzyme_A + propionate → AMP + diphosphate + propanoyl-CoA | cytosol | - | - | -
R450: -no_pathway-2.3.1.9-RXN-12561 | acetyl-CoA + propanoyl-CoA ⇌ coenzyme_A + beta-ketovaleryl-CoA | cytosol | - | - | -
R270: -no_pathway-1.2.1.18-1.2.1.18-RXN | coenzyme_A + malonate_semialdehyde + NADP+ → acetyl-CoA + CO2 + NADPH | cytosol | - | - | -
R313: -no_pathway-2.1.1.--CDHMSARC-RXN | acetyl-CoA + tetrahydrosarcinapterin + H2O + 2 |Oxidized-ferredoxins| → CO2 + coenzyme_A + 5-methyl-tetrahydrosarcinapterin + 2 H+ + 2 |Reduced-ferredoxins| | cytosol | - | - | -
R271: -no pathway-1.2.1.18-RXN-9958 NAD | coenzyme_A + malonate_semialdehyde + NAD+ → acetyl-CoA + CO2 + NADH | cytosol | - | - | -
R370: -no_pathway-2.3.1.--RXN-10837 | acetyl-CoA + demethyl-phosphinothricin → coenzyme_A + N-acetyl_demethylphosphinothricin + H+ | cytosol | - | - | -
R272: -no pathway-1.2.1.18-RXN-9958 NADP | coenzyme_A + malonate_semialdehyde + NADP+ → acetyl-CoA + CO2 + NADPH | cytosol | - | - | -
R377: -no_pathway-2.3.1.--RXN-12806 | acetyl-CoA + dTDP-3-amino-3,6-dideoxy-alpha-D-galactopyranose → coenzyme_A + dTDP-3-acetamido-3,6-dideoxy-alpha-D-galactopyranose + H+ | cytosol | - | - | -
R273: -no_pathway-1.2.1.27-RXN-11212 | (S)-methylmalonate-semialdehyde + coenzyme_A + NAD+ + H2O → bicarbonate + NADH + propanoyl-CoA + H+ | cytosol | - | - | -
R795: CO2 fixation in Crenarchaeota-6.4.1.3-PROPIONYL-COA-CARBOXY-RXN | ATP + bicarbonate + propanoyl-CoA → ADP + (S)-methylmalonyl-CoA + phosphate + H+ | cytosol | - | - | -
R135: -multiple_pathways-5.1.99.1-METHYLMALONYL-COA-EPIM-RXN | (R)-methylmalonyl-CoA ⇌ (S)-methylmalonyl-CoA | cytosol | - | - | -
R378: -no_pathway-2.3.1.--RXN-12914 | acetyl-CoA + 6 (S)-methylmalonyl-CoA + 6 NADPH + 12 H+ → 6 CO2 + 7 coenzyme_A + 8,8a-deoxyoleandolide + 6 NADP+ + H2O | cytosol | - | - | -
R278: -no_pathway-1.2.7.8-1.2.7.8-RXN | coenzyme_A + indole-3-pyruvate + |Oxidized-ferredoxins| → H+ + CO2 + S-2-(indol-3_yl)acetyl-CoA + |Reduced-ferredoxins| | cytosol | - | - | -
R293: -no_pathway-1.3.7.7-RXN-11902 | 2 H2O + 2 ATP + chlorophyllide_a + |Reduced-ferredoxins| → 4 H+ + 2 ADP + monovinyl protochlorophyllide a + 2 phosphate + |Oxidized-ferredoxins| | cytosol | - | - | -
R614: -no_pathway-4.1.1.--RXN-11718 | coenzyme_A + 5-chloro-4-hydroxy-2-oxopentanoate + |Oxidized-ferredoxins| → H+ + CO2 + 4-chloro-3-hydroxybutyryl-CoA + |Reduced-ferredoxins| | cytosol | - | - | -
R755: -no_pathway-crtA-RXN-10670 | spheroidene + oxygen + |Reduced-ferredoxins| → spheroiden-2-one + H2O + |Oxidized-ferredoxins| | cytosol | - | - | -
R756: -no_pathway-crtA-RXN-10671 | demethylspheroidene + oxygen + |Reduced-ferredoxins| ⇌ demethylspheroidenone + H2O + |Oxidized-ferredoxins| | cytosol | - | - | -
R757: -no_pathway-crtA-RXN-11652 | spirilloxanthin + oxygen + |Reduced-ferredoxins| → 2-oxo-spirilloxanthin + H2O + |Oxidized-ferredoxins| | cytosol | - | - | -
R758: -no_pathway-crtA-RXN-11653 | 2-oxo-spirilloxanthin + oxygen + |Reduced-ferredoxins| → 2,2'-dioxo-spirilloxanthin + H2O + |Oxidized-ferredoxins| | cytosol | - | - | -
R1246: photosynthesis, light reaction-1.18.1.2-1.18.1.2-RXN | NADP+ + H+ + 2 |Reduced-ferredoxins| → NADPH + 2 |Oxidized-ferredoxins| | cytosol | - | - | -
R635: -no_pathway-4.2.1.--RXN-11719 | 4-chloro-3-hydroxybutyryl-CoA → 4-chloro-crotonyl-CoA + H2O | cytosol | - | - | -
R936: chlorophyll_metabolism-1.3.1.33-RXN1F-10 | chlorophyllide_a + NADP+ ⇌ monovinyl protochlorophyllide a + NADPH + H+ | cytosol | - | - | -
R373: -no_pathway-2.3.1.--RXN-11917 | coenzyme_A + 7-methyl-3-oxooct-6-enoyl-CoA → acetyl-CoA + 5-methylhex-4-enoyl-CoA | cytosol | - | - | -
R401: -no_pathway-2.3.1.16-RXN-12565 | acetyl-CoA + butanoyl-CoA → coenzyme_A + 3-oxohexanoyl-CoA | cytosol | - | - | -
R374: -no_pathway-2.3.1.--RXN-11921 | coenzyme_A + 5-methyl-3-oxo-4-hexenoyl-CoA → 3-methylcrotonyl-CoA + acetyl-CoA | cytosol | - | - | -
R529: -no_pathway-2.8.3.10-2.8.3.10-RXN | acetyl-CoA + citrate ⇌ (3S)-citryl-CoA + acetate | cytosol | - | - | -
R37: -boundary-acetate_trans | acetate_ex ⇌ acetate | cytosol | - | - | -
R119: -multiple_pathways-2.7.2.1-ACETATEKIN-RXN | acetate + ATP → acetylphosphate + ADP | cytosol | - | - | -
R504: -no_pathway-2.7.1.--ASCORBATE-PHOSPHORYLATION-IV-RXN | acetylphosphate + L-ascorbate ⇌ 2-phospho-L-ascorbate + acetate + H+ | cytosol | - | - | -
R494: -no_pathway-2.5.1.47-SULFOCYS-RXN | O-acetyl-L-serine + thiosulfate ⇌ acetate + H+ + S-sulfo-L-cysteine | cytosol | - | - | -
R496: -no_pathway-2.5.1.49-O-ACETYLHOMOSERINE-THIOL-LYASE-RXN | O-acetyl-L-homoserine + methanethiol ⇌ acetate + L-methionine + H+ | cytosol | - | - | -
R502: -no_pathway-2.6.1.--VALGLU-RXN | 2-oxoglutarate + 5-acetamidovalerate + H2O ⇌ acetate + glutarate_semialdehyde + L-glutamate | cytosol | - | - | -
R115: -multiple_pathways-2.6.1.1-ASPAMINOTRANS-RXN | 2-oxoglutarate + L-aspartate ⇌ L-glutamate + oxaloacetate | cytosol | - | - | -
R92: -multiple_pathways-1.1.1.37-MALATE-DEH-RXN | (S)-malate + NAD+ ⇌ NADH + oxaloacetate + H+ | cytosol | - | - | -
R127: -multiple_pathways-4.1.1.49-PEPCARBOXYKIN-RXN | ATP + oxaloacetate → ADP + CO2 + phosphoenolpyruvate | cytosol | - | - | -
R118: -multiple_pathways-2.7.1.40-PEPDEPHOS-RXN | ATP + pyruvate ⇌ ADP + phosphoenolpyruvate + H+ | cytosol | - | - | -
R475: -no_pathway-2.5.1.--RXN-12324 | D-Man-beta-(1rarr4)-GlcA-beta-(1rarr2)-D-Man-alpha-(1rarr3)-D-Glc-beta-(1rarr4)-D-Glc-alpha-1-diphospho-ditrans,octacis-undecaprenol + phosphoenolpyruvate ⇌ 4,6-CH3(COO-)C-D-Man-beta-(1rarr4)-GlcA-beta-(1rarr2)-D-Man-alpha-(1rarr3)-D-Glc-beta-(1rarr4)-D-Glc-alpha-1-diphospho-ditrans,octacis-undecaprenol + phosphate | cytosol | - | - | -
R788: C4 photosynthetic carbon assimilation cycle-2.7.9.1-PYRUVATEORTHOPHOSPHATE-DIKINASE-RXN | ATP + phosphate + pyruvate ⇌ AMP + phosphoenolpyruvate + diphosphate + H+ | cytosol | - | - | -
R789: CMP-KDO_biosynthesis-2.5.1.55-KDO-8PSYNTH-RXN | D-arabinose_5-phosphate + phosphoenolpyruvate + H2O → 3-deoxy-D-manno-octulosonate_8-phosphate + phosphate | cytosol | - | - | -
R791: CMP-KDO_biosynthesis-3.1.3.45-KDO-8PPHOSPHAT-RXN | 3-deoxy-D-manno-octulosonate_8-phosphate + H2O → 3-deoxy-D-manno-octulosonate + phosphate | cytosol | - | - | -
R790: CMP-KDO_biosynthesis-2.7.7.38-CPM-KDOSYNTH-RXN | CTP + 3-deoxy-D-manno-octulosonate → CMP-3-deoxy-D-manno-octulosonate + diphosphate | cytosol | - | - | -
R822: KDO transfer to lipid IVA-2.4.99.12-KDOTRANS-RXN | CMP-3-deoxy-D-manno-octulosonate + lipid_IVA ⇌ CMP + alpha-Kdo-(2rarr6)-lipid_IVA + H+ | cytosol | - | - | -
R823: KDO transfer to lipid IVA-2.4.99.13-KDOTRANS2-RXN | CMP-3-deoxy-D-manno-octulosonate + alpha-Kdo-(2rarr6)-lipid_IVA ⇌ CMP + alpha-Kdo-(2->4)-alpha-Kdo-(2->6)-lipid_IVA + H+ | cytosol | - | - | -
R108: -multiple_pathways-2.3.1.--LAUROYLACYLTRAN-RXN | alpha-Kdo-(2->4)-alpha-Kdo-(2->6)-lipid_IVA + |Dodecanoyl-ACPs| ⇌ ACP + (KDO)2-(lauroyl)-lipid_IVA | cytosol | - | - | -
R109: -multiple_pathways-2.3.1.--MYRISTOYLACYLTRAN-RXN | (KDO)2-(lauroyl)-lipid_IVA + |Myristoyl-ACPs| ⇌ ACP + Kdo2-lipid_A | cytosol | - | - | -
R422: -no_pathway-2.3.1.184-RXN-10020 | S-adenosyl-L-methionine + |3-Oxo-octanoyl-ACPs| ⇌ S-methyl-5'-thioadenosine + ACP + AAI | cytosol | - | - | -
R423: -no_pathway-2.3.1.184-RXN-10022 | S-adenosyl-L-methionine + |3-oxo-hexanoyl-ACPs| ⇌ S-methyl-5'-thioadenosine + ACP + VAI-1 | cytosol | - | - | -
R424: -no_pathway-2.3.1.184-RXN-10023 | S-adenosyl-L-methionine + |3-oxo-dodecanoyl-ACPs| ⇌ S-methyl-5'-thioadenosine + ACP + PAI-1 | cytosol | - | - | -
R425: -no_pathway-2.3.1.184-RXN-10024 | S-adenosyl-L-methionine + |Butanoyl-ACPs| ⇌ S-methyl-5'-thioadenosine + ACP + PAI-2 | cytosol | - | - | -
R426: -no_pathway-2.3.1.184-RXN-10025 | S-adenosyl-L-methionine + |Octanoyl-ACPs| ⇌ S-methyl-5'-thioadenosine + ACP + VAI-2 | cytosol | - | - | -
R427: -no_pathway-2.3.1.184-RXN-10026 | S-adenosyl-L-methionine + |Beta-3-hydroxybutyryl-ACPs| ⇌ S-methyl-5'-thioadenosine + ACP + HAI-1 | cytosol | - | - | -
R1035: fatty acid biosynthesis - initial steps II (plant)-2.3.1.39-MALONYL-COA-ACP-TRANSACYL-RXN | ACP + malonyl-CoA + H+ ⇌ coenzyme_A + MALONYL-ACP | cytosol | - | - | -
R398: -no_pathway-2.3.1.--RXN1G-536 | coenzyme_A + |Cerotoyl-ACPs| → ACP + cerotoyl-CoA | cytosol | - | - | -
R1144: lipid-A-precursor_biosynthesis-2.3.1.129-UDPNACETYLGLUCOSAMACYLTRANS-RXN | UDP-alpha-N-acetyl-D-glucosamine + |R-3-hydroxymyristoyl-ACPs| ⇌ ACP + UDP-3-O-[(3R)-3-hydroxymyristoyl]-N-alpha-acetylglucosamine | cytosol | - | - | -
R1145: lipid-A-precursor_biosynthesis-2.3.1.191-UDPHYDROXYMYRGLUCOSAMNACETYLTRANS-RXN | UDP-3-O-(3-hydroxymyristoyl)-alpha-D-glucosamine + |R-3-hydroxymyristoyl-ACPs| ⇌ ACP + UDP-2,3-bis[O-(3R)-3-hydroxymyristoyl]-alpha-D-glucosamine + H+ | cytosol | - | - | -
R1367: superpathway of KDO2-lipid A biosynthesis-2.3.1.--MYRPALMTRAN-RXN | KDO2-(palmitoleoyl)-lipid_IVA + |Myristoyl-ACPs| ⇌ ACP + KDO2-lipid A, cold adapted | cytosol | - | - | -
R1368: superpathway of KDO2-lipid A biosynthesis-2.3.1.--PALMITOTRANS-RXN | alpha-Kdo-(2->4)-alpha-Kdo-(2->6)-lipid_IVA + |Palmitoleoyl-ACPs| ⇌ ACP + KDO2-(palmitoleoyl)-lipid_IVA | cytosol | - | - | -
R1147: lipid-A-precursor_biosynthesis-3.6.1.54-LIPIDXSYNTHESIS-RXN | UDP-2,3-bis[O-(3R)-3-hydroxymyristoyl]-alpha-D-glucosamine + H2O → 2,3-bis[(3R)-3-hydroxymyristoyl]-alpha-D-glucosaminyl_1-phosphate + 2 H+ + uridine-5'-phosphate | cytosol | - | - | -
R1148: lipid A biosynthesis-2.4.1.182-LIPIDADISACCHARIDESYNTH-RXN | 2,3-bis[(3R)-3-hydroxymyristoyl]-alpha-D-glucosaminyl_1-phosphate + UDP-2,3-bis[O-(3R)-3-hydroxymyristoyl]-alpha-D-glucosamine → lipid A disaccharide + H+ + UDP | cytosol | - | - | -
R1149: lipid A biosynthesis-2.7.1.130-TETRAACYLDISACC4KIN-RXN | ATP + lipid A disaccharide → ADP + lipid_IVA + H+ | cytosol | - | - | -
R527: -no_pathway-2.7.8.6-2.7.8.6-RXN | ditrans,octacis-undecaprenyl_phosphate + UDP-D-galactose ⇌ alpha-D-galactosyl-diphosphoundecaprenol + uridine-5'-phosphate | cytosol | - | - | -
R1223: peptidoglycan biosynthesis II-2.7.8.13-RXN-8975 | UDP-N-acetylmuramoyl-L-alanyl-gamma-D-glutamyl-L-lysyl-D-alanyl-D-alanine + ditrans,octacis-undecaprenyl_phosphate ⇌ N-acetylmuramoyl-L-alanyl-gamma-D-glutamyl-L-lysyl-_D-alanyl-D-alanine-diphosphoundecaprenol + uridine-5'-phosphate | cytosol | - | - | -
R1222: peptidoglycan biosynthesis II-2.4.1.227-RXN-8976 | N-acetylmuramoyl-L-alanyl-gamma-D-glutamyl-L-lysyl-_D-alanyl-D-alanine-diphosphoundecaprenol + UDP-alpha-N-acetyl-D-glucosamine → N-acetylmuramoyl-L-alanyl-D-glutamyl-L-lysyl-D-alanyl-D-alanine-diphosphoundecaprenyl-N-acetylglucosamine + H+ + UDP | cytosol | - | - | -
R1316: pyrimidine_metabolism-2.4.2.9-URACIL-PRIBOSYLTRANS-RXN | diphosphate + uridine-5'-phosphate ⇌ 5-phospho-alpha-D-ribose_1-diphosphate + uracil | cytosol | - | - | -
R266: -no_pathway-1.14.99.--RXN0-6444 | FMNH2 + oxygen + uracil → (Z)-3-ureidoacrylate_peracid + FMN + H+ | cytosol | - | - | -
R254: -no_pathway-1.14.99.--RXN-12886 | FMNH2 + oxygen + thymine ⇌ (Z)-2-methyl-ureidoacrylate_peracid + FMN + H+ | cytosol | - | - | -
R567: -no_pathway-3.5.1.--RXN-12895 | (Z)-2-methyl-ureidoacrylate_peracid + H2O → ammonia + CO2 + (Z)-2-methyl-peroxyaminoacrylate | cytosol | - | - | -
R568: -no_pathway-3.5.1.--RXN-12896 | (Z)-2-methyl-ureidoacrylate_peracid + H2O → carbamate + (Z)-2-methyl-peroxyaminoacrylate + H+ | cytosol | - | - | -
R986: cyanate_degradation-RXN0-5222-spontaneous | carbamate + H+ → ammonia + CO2 | cytosol | - | - | -
R783: 5,6-dimethylbenzimidazole biosynthesis-1.5.1.39-FMNREDUCT-RXN NAD | FMNH2 + NAD+ ⇌ FMN + 2 H+ + NADH | cytosol | - | - | -
R784: 5,6-dimethylbenzimidazole biosynthesis-1.5.1.39-FMNREDUCT-RXN NADP | FMNH2 + NADP+ ⇌ FMN + 2 H+ + NADPH | cytosol | - | - | -
R1045: flavin_biosynthesis-2.7.7.2-FADSYN-RXN | ATP + FMN + 2 H+ → FAD + diphosphate | cytosol | - | - | -
R1448: vitamin B12 metabolism-1.16.8.1-R343-RXN | 2 cob(I)yrinate_a,c-diamide + FMN + 3 H+ ⇌ 2 cob(II)yrinate_a,c-diamide + FMNH2 | cytosol | - | - | -
R97: -multiple_pathways-1.14.99.40-RXN-8771 | FMNH2 + NADH + oxygen_alpha-ribazole + H+ → 5,6-dimethylbenzimidazole + D-erythrose-4-phosphate + NAD+ + UNKNOWN | cytosol | - | - | -
R1461: vitamin B12 metabolism-2.4.2.21-DMBPPRIBOSYLTRANS-RXN | 5,6-dimethylbenzimidazole + nicotinate_D-ribonucleotide → alpha-ribazole-5'-phosphate + nicotinate + H+ | cytosol | - | - | -
R1464: vitamin B12 metabolism-2.7.8.26-COBALAMIN5PSYN-RXN | adenosylcobinamide-GDP + alpha-ribazole-5'-phosphate → H+ + adenosylcobalamin_5'-phosphate + GMP | cytosol | - | - | -
R1284: purine_metabolism-2.4.2.8-GUANPRIBOSYLTRAN-RXN | GMP + diphosphate ⇌ guanine + 5-phospho-alpha-D-ribose_1-diphosphate | cytosol | - | - | -
R462: -no_pathway-2.4.2.--RXN-12150 | 5-phospho-alpha-D-ribose-1-preQ0 + diphosphate ⇌ preQ0 + 5-phospho-alpha-D-ribose_1-diphosphate | cytosol | - | - | -
R836: NAD_metabolism-2.4.2.11-NICOTINATEPRIBOSYLTRANS-RXN | nicotinate_D-ribonucleotide + diphosphate ⇌ nicotinate + H+ + 5-phospho-alpha-D-ribose_1-diphosphate | cytosol | - | - | -
R1108: histidine_metabolism-2.4.2.17-ATPPHOSPHORIBOSYLTRANS-RXN | phosphoribosyl-ATP + diphosphate ⇌ ATP + 5-phospho-alpha-D-ribose_1-diphosphate | cytosol | - | - | -
R1109: histidine_metabolism-2.4.2.17-RXN-10968 | phosphoribosyl-ATP + diphosphate ⇌ ATP + 5-phospho-alpha-D-ribose_1-diphosphate | cytosol | - | - | -
R1111: histidine_metabolism-2.7.6.1-PRPPSYN-RXN | ATP + D-ribose-5-phosphate ⇌ AMP + H+ + 5-phospho-alpha-D-ribose_1-diphosphate | cytosol | - | - | -
R1281: purine_metabolism-2.4.2.14-PRPPAMIDOTRANS-RXN | 5-phospho-beta-D-ribosyl-amine + L-glutamate + diphosphate ⇌ L-glutamine + 5-phospho-alpha-D-ribose_1-diphosphate + H2O | cytosol | - | - | -
R28: -boundary-L-glutamine_trans | L-glutamine_ex ⇌ L-glutamine | cytosol | - | - | -
R116: -multiple_pathways-2.6.1.16-L-GLN-FRUCT-6-P-AMINOTRANS-RXN | D-fructose-6-phosphate + L-glutamine → alpha-D-glucosamine-6-phosphate + L-glutamate | cytosol | - | - | -
R117: -multiple_pathways-2.6.1.42-BRANCHED-CHAINAMINOTRANSFERVAL-RXN | 2-oxoglutarate + L-valine ⇌ 2-oxoisovalerate + L-glutamate | cytosol | - | - | -
R500: -no_pathway-2.6.1.--RXN-12010 | 2-oxoglutarate + 1-amino-2-phosphorylethylphosphonate ⇌ 1-oxo-2-phosphorylethylphosphonate + L-glutamate | cytosol | - | - | -
R501: -no_pathway-2.6.1.--RXN-12768 | 2-oxoglutarate + dTDP-3-amino-3,4,6-trideoxy-alpha-D-glucopyranose ⇌ dTDP-3-oxo-3,4,6-trideoxy-alpha-D-glucopyranose + L-glutamate | cytosol | - | - | -
R503: -no_pathway-2.6.1.1-RXN-11737 | 2-oxoglutarate + (R)-cysteate ⇌ 3-sulfopyruvate + L-glutamate | cytosol | - | - | -
R686: -no_pathway-5.1.1.3-GLUTRACE-RXN | L-glutamate ⇌ D-glutamate | cytosol | - | - | -
R883: alanine_metabolism-2.6.1.21-D-ALANINE-AMINOTRANSFERASE-RXN | 2-oxoglutarate + D-alanine ⇌ D-glutamate + pyruvate | cytosol | - | - | -
R1220: peptidoglycan_biosynthesis-6.3.2.9-UDP-NACMURALA-GLU-LIG-RXN | ATP + UDP-N-acetylmuramyl-L-Ala + D-glutamate → ADP + phosphate + H+ + UDP-N-acetylmuramoyl-L-alanyl-D-glutamate | cytosol | - | - | -
R1217: peptidoglycan_biosynthesis-6.3.2.13-UDP-NACMURALGLDAPLIG-RXN | ATP + meso-diaminopimelate + UDP-N-acetylmuramoyl-L-alanyl-D-glutamate → ADP + phosphate + H+ + UDP-N-acetylmuramoyl-L-alanyl-D-glutamyl-meso-2,6-diaminopimelate | cytosol | - | - | -
R719: -no_pathway-6.3.2.10-UDP-NACMURALGLDAPAALIG-RXN | ATP + D-alanyl-D-alanine + UDP-N-acetylmuramoyl-L-alanyl-D-glutamyl-meso-2,6-diaminopimelate → ADP + UDP-N-acetylmuramoyl-L-alanyl-D-glutamyl-meso-2,6-diaminopimelyl-D-alanyl-D-alanine + phosphate + H+ | cytosol | - | - | -
R525: -no_pathway-2.7.8.13-PHOSNACMURPENTATRANS-RXN | UDP-N-acetylmuramoyl-L-alanyl-D-glutamyl-meso-2,6-diaminopimelyl-D-alanyl-D-alanine + ditrans,octacis-undecaprenyl_phosphate → N-acetylmuramoyl-L-alanyl-D-glutamyl-meso-2,6-diaminopimelyl-D-alanyl-D-alanine-diphosphoundecaprenol + uridine-5'-phosphate | cytosol | - | - | -
R459: -no_pathway-2.4.1.227-NACGLCTRANS-RXN | N-acetylmuramoyl-L-alanyl-D-glutamyl-meso-2,6-diaminopimelyl-D-alanyl-D-alanine-diphosphoundecaprenol + UDP-alpha-N-acetyl-D-glucosamine ⇌ N-acetylmuramoyl-L-alanyl-D-glutamyl-meso-2,6-diaminopimelyl-D-alanyl-D-alanine-diphosphoundecaprenyl-N-acetylglucosamine + H+ + UDP | cytosol | - | - | -
R457: -no_pathway-2.4.1.129-RXN0-5405 | 2 N-acetylmuramoyl-L-alanyl-D-glutamyl-meso-2,6-diaminopimelyl-D-alanyl-D-alanine-diphosphoundecaprenyl-N-acetylglucosamine → a peptidoglycan dimer (meso-diaminopimelate containing) + H+ + di-trans,octa-cis-undecaprenyl_diphosphate | cytosol | - | - | -
R1216: peptidoglycan_biosynthesis-3.6.1.27-UNDECAPRENYL-DIPHOSPHATASE-RXN | di-trans,octa-cis-undecaprenyl_diphosphate + H2O → ditrans,octacis-undecaprenyl_phosphate + phosphate + H+ | cytosol | - | - | -
R526: -no_pathway-2.7.8.13-RXN-11347 | UDP-N-acetylmuramoyl-L-alanyl-gamma-D-glutamyl-L-lysyl-D-alanine + ditrans,octacis-undecaprenyl_phosphate → N-acetylmuramoyl-L-alanyl-gamma-D-glutamyl-L-lysyl-_D-alanyl-diphosphoundecaprenol + uridine-5'-phosphate | cytosol | - | - | -
R461: -no_pathway-2.4.1.227-RXN-11346 | N-acetylmuramoyl-L-alanyl-gamma-D-glutamyl-L-lysyl-_D-alanyl-diphosphoundecaprenol + UDP-alpha-N-acetyl-D-glucosamine → N-acetylmuramoyl-L-alanyl-D-glutamyl-L-lysyl-D-alanine-diphosphoundecaprenyl-N-acetylglucosamine + H+ + UDP | cytosol | - | - | -
R1321: pyrimidine_metabolism-2.7.4.14-RXN-12002 | ATP + uridine-5'-phosphate ⇌ ADP + UDP | cytosol | - | - | -
R1323: pyrimidine_metabolism-2.7.4.22-2.7.4.22-RXN | ATP + uridine-5'-phosphate → ADP + UDP | cytosol | - | - | -
R1224: peptidoglycan biosynthesis II-3.4.16.4-RXN-11065 | 2 a peptidoglycan dimer (S. aureus) + 3 H2O ⇌ a peptidoglycan with D,D cross-link (S. aureus) + 4 D-alanine + H+ + di-trans,octa-cis-undecaprenyl_diphosphate | cytosol | - | - | -
R298: -no_pathway-1.4.3.19-RXN-8672 | D-alanine + oxygen + H2O → ammonia + hydrogen_peroxide + H+ + pyruvate | cytosol | - | - | -
R624: -no_pathway-4.1.2.--RXN0-5433 | 2-keto-3-deoxy-L-rhamnonate ⇌ L-lactaldehyde + pyruvate | cytosol | - | - | -
R627: -no_pathway-4.1.2.20-4.1.2.20-RXN | 2-dehydro-3-deoxy-D-glucarate ⇌ pyruvate + tartronate_semialdehyde | cytosol | - | - | -